MNXR185936: alanine carboxypeptidase

Reaction: Peptides-holder (MNXM1091371) + L-alanine (MNXM1105732) = Peptide-with-C-terminal-L-alanine (MNXM744301) + H2O (WATER)
Mass and charge balanced.
Compounds:
- Peptides-holder (MNXM1091371; seedM:cpd36163), C2H3NO2*2, charge 0, SMILES [*][NH2+][C@@H]([*])C(=O)[O-]
- L-alanine (MNXM1105732; chebi:57972), C3H7NO2, charge 0, SMILES C[C@H]([NH3+])C(=O)[O-]
- Peptide-with-C-terminal-L-alanine (MNXM744301; seedM:cpd36820), C5H8N2O3*2, charge 0, SMILES [*][NH2+][C@@H]([*])C(=O)N[C@@H](C)C(=O)[O-]
- H2O (WATER; mnx:WATER), H2O, charge 0, SMILES [H]O[H]
EC numbers: 3.4.17.6 (alanine carboxypeptidase)

The same reaction in each source database:
- ModelSEED rxn44784: H2O + Peptide-with-C-terminal-L-alanine = L-Alanine + Peptides-holder
